# hsa-miR-4771

Organism: Homo sapiens
Source: miRTarBase
Content: experimentally tested microRNA to target interactions; genes are those of the organism named

Weak evidence from HITS-CLIP, PMID 19536157 (2):
- MED23 (mediator complex subunit 23)
- THBS2 (thrombospondin 2)

Weak evidence from HITS-CLIP, PMID 21572407 (1):
- SLC16A10 (solute carrier family 16 member 10)

Weak evidence from HITS-CLIP, PMID 23313552 (8):
PRKAA2, RPL37A, OSBPL2, NSA2, TSC22D2, AFF1, TAX1BP3, THAP6

Weak evidence from HITS-CLIP, PMID 23824327 (6):
ELOB, FLVCR2, JPH2, PHF19, TMEM213, XRRA1

Weak evidence from HITS-CLIP, PMID 27418678 (1):
VSNL1

Weak evidence from PAR-CLIP, PMID 20371350 (3):
- ARHGDIA (Rho GDP dissociation inhibitor alpha)
- RPS28 (ribosomal protein S28)
- TMEM109 (transmembrane protein 109)

Weak evidence from PAR-CLIP, PMID 21572407 (4):
- IFNAR2 (interferon alpha and beta receptor subunit 2)
- MYH2 (myosin heavy chain 2)
- SLC35E2B (solute carrier family 35 member E2B)
- YARS1 (tyrosyl-tRNA synthetase 1)

Weak evidence from PAR-CLIP, PMID 22012620 (2):
CYP27C1, FSIP2

Weak evidence from PAR-CLIP, PMID 22100165 (3):
HACD3, CRYBG3, HSD17B12

Weak evidence from PAR-CLIP, PMID 22291592 (1):
- COL9A1 (collagen type IX alpha 1 chain)

Weak evidence from PAR-CLIP, PMID 23446348 (2):
- FOXK2 (forkhead box K2)
- NBPF8 (NBPF member 8)

Weak evidence from PAR-CLIP, PMID 23592263 (10):
ABCC5, CAD, FBXO21, MRPS21, PIM3, SETD1B, SPAM1, TMEM64, VPS28, ZFYVE26

Weak evidence from PAR-CLIP, PMID 24398324 (1):
- MBD4 (methyl-CpG binding domain 4, DNA glycosylase)

Weak evidence from PAR-CLIP, PMID 26701625 (5):
- AMMECR1L (AMMECR1 like)
- MROH1 (maestro heat like repeat family member 1)
- NOC2L (NOC2 like nucleolar associated transcriptional repressor)
- PDP1 (pyruvate dehydrogenase phosphatase catalytic subunit 1)
- RALY (RALY heterogeneous nuclear ribonucleoprotein)

Weak evidence from PAR-CLIP, PMID 27292025 (8):
GDE1, NPLOC4, ZNF264, BCAS4, COTL1, RNFT2, KNTC1, GIPC1
